Ortholog: transcriptional repressor of dcmA and dcmR
KEGG ortholog K17071
Symbol: dcmR

## Functional classification
- KEGG Orthology (KO) > Brite Hierarchies > Protein families: genetic information processing > Transcription factors
- Transcription factors > Prokaryotic type > Helix-turn-helix > Other families

## References
- La Roche SD and Leisinger T. Identification of dcmR, the regulatory gene governing expression of dichloromethane dehalogenase in Methylobacterium sp. strain DM4. J Bacteriol 173:6714-21 (1991) PMID:1938878
